# Posterior Choroidal Artery Infarction
Organism: Homo sapiens
Source: DisGeNet, disease

Members (11):
ADH1B, ALOX5AP, F2, F5, HBA2, NOS3, NPY, PLAT, PLAU, PRKCH, VDR